10,13-epoxy-11-methyl-octadecadienoate biosynthesis

Organisms with evidence: Cereibacter sphaeroides
Source: MetaCyc

Reaction steps:
1. S-adenosyl-L-methionine + a [glycerolipid]-vaccenate => a [glycerolipid]-(E)-11-methyl-12-octadec-12-enoate + S-adenosyl-L-homocysteine + H+ (EC 2.1.1.-; RXN-16880)
   enzyme: cis-vaccenate 11-methyltransferase [Cereibacter sphaeroides], encoded by ufaM (Q3J4I7)
2. a [glycerolipid]-(E)-11-methyl-12-octadec-12-enoate + oxygen + an oxidized unknown electron carrier => a [glycerolipid]-10,13-epoxy-11-methyl-octadecadienoate + H2O + a reduced unknown electron carrier (RXN-16881)
   enzyme: (E)-11-methyl-12-octadec-12-enoate hydroxylase/cyclase [Cereibacter sphaeroides], encoded by RSP1091 (Q3IYV7)

Genes (2): ufaM, RSP1091

Identifier: PWY-7691
Pathway class: Branched Fatty Acid Biosynthesis; Unsaturated Fatty Acid Biosynthesis
Linked pathways: a [glycerolipid]-vaccenate -> cis-vaccenate biosynthesis
Expected taxonomic range: Bacteria
